A human signalling or metabolic network element (an asterisk marks a variant)

Definition:
X -> BIRC5 -| CASP9

Steps:
Step 1: X activates BIRC5.
Step 2: BIRC5 inhibits CASP9.

Perturbants:
K21854 (X)  X; HBV protein X

Genes:
BIRC5; baculoviral IAP repeat containing 5 (GeneID 332)
CASP9; caspase 9 (GeneID 842)

The network described above: HBV HBx to Crosstalk between extrinsic and intrinsic apoptotic pathways
KEGG network element N00533, Homo sapiens
Type: Pathogen

Network maps:
Hepatocellular carcinoma (nt06263)
Hepatitis B virus (HBV) (nt06162)

Pathways:
Hepatitis B (hsa05161)

Diseases:
Hepatocellular carcinoma (H00048)

References:
Zhang X et al. Effects of hepatitis B virus X protein on the development of liver cancer. J Lab Clin Med 147:58-66 (2006) PMID:16459163
Zhang X et al. Hepatitis B virus X protein upregulates survivin expression in hepatoma tissues. J Med Virol 77:374-81 (2005) PMID:16173017
